RAET1L: pathway-derived functional interactions
Reactome functional interaction network. Organism: Homo sapiens.

RAET1L is acted on by [catalysis] GPLD1.